MNXR176136: RXN-11684.c

Reaction: dibenzoylmethane (MNXM1364780) = (2R,3S)-2,4',5,7-tetrahydroxyisoflavanone (MNXM2322) + H2O (WATER)
Not balanced or not checked.

The same reaction in each source database:
- ModelSEED rxn22050 (RXN-11684.c): H2O + 2-Hydroxy-2,3-dihydrogenistein = 2 H+ + dibenzoylmethane
